MIBiG BGC0001073: kosinostatin

Organism: Micromonospora sp. TP-A0468 (NCBI taxon 1182970)
Biosynthetic class: NRPS, Type I; PKS
Locus: JN038178.1
Annotation: completeness unknown, quality questionable.

Compounds
kosinostatin: C33H32N2O10, 616.2057 Da; SMILES C[C@H]1[C@@]([C@@H](C[C@@H](O1)O[C@@H]2C3=C([C@@H]4C[C@]2(OC45C=C6CCN=C6N5)C)C(=C7C(=C3)C(=O)C8=C(C7=O)C=CC=C8O)O)O)(C(=O)C)O; bioactivity: antibacterial, antifungal, cytotoxic; database ids pubchem:102302126, npatlas:NPA05118

Genes, in cluster order
AFJ52719.1 (207 aa, - strand): response regulator. predicted role: regulatory
AFJ52718.1 (449 aa, + strand): hypothetical protein
AFJ52659.1 (268 aa, + strand): 2,3-rRing cyclase
AFJ52660.1 (520 aa, + strand): nonribosomal peptide synthetase. predicted role: biosynthetic, additional; domain order AMP-binding
AFJ52661.1 (87 aa, + strand): peptidyl carrier protein. predicted role: biosynthetic, additional; domain order PP-binding
AFJ52662.1 (344 aa, + strand): anthranilate phosphoribosyltransferase
AFJ52663.1 (273 aa, + strand): alpha-tryptophan synthase
AFJ52664.1 (124 aa, + strand): L-ectoine synthase. predicted role: biosynthetic; domains ectoine_synt
AFJ52665.1 (379 aa, + strand): acyl-CoA dehydrogenase. predicted role: biosynthetic, additional; domains Acyl-CoA_dh_N, Acyl-CoA_dh_M, Acyl-CoA_dh_1
AFJ52666.1 (231 aa, + strand): phosphoribosylanthranilate isomerase
AFJ52667.1 (232 aa, + strand): indoleglycerol phosphate synthase
AFJ52668.1 (294 aa, - strand): transcriptional activator. predicted role: regulatory
AFJ52669.1 (298 aa, - strand): dTDP-glucose synthase. predicted role: biosynthetic, additional; domains NTP_transf_3
AFJ52670.1 (329 aa, + strand): dTDP-glucose 4,6-dehydratase. predicted role: biosynthetic, additional; domain order NAD_binding_4
AFJ52671.1 (259 aa, + strand): ketoreductase. predicted role: biosynthetic, additional; domain order PKS_KR
AFJ52672.1 (319 aa, - strand): aromatase. predicted role: biosynthetic, additional; domain order Polyketide_cyc2 - Polyketide_cyc2
AFJ52673.1 (261 aa, - strand): C-9 ketoreductase. predicted role: biosynthetic, additional; domain order PKS_KR
AFJ52717.1 (152 aa, + strand): monooxygenase
AFJ52674.1 (422 aa, + strand): ketoacyl synthase alpha-subunit. predicted role: biosynthetic; domain order PKS_KS(Iterative-KS)
AFJ52675.1 (402 aa, + strand): chain length factor. predicted role: biosynthetic; domain order PKS_KS(Modular-KS)
AFJ52676.1 (85 aa, + strand): acyl carrier protein. predicted role: biosynthetic, additional; domain order ACP
AFJ52677.1 (144 aa, + strand): cyclase. predicted role: biosynthetic, additional; domains PF07366
AFJ52679.1 (298 aa, + strand): monooxygenase. predicted role: other
AFJ52678.1 (262 aa, + strand): transcriptional regulator. predicted role: regulatory
AFJ52716.1 (358 aa, + strand): ABC transporter. predicted role: transport
AFJ52715.1 (277 aa, + strand): ABC transporter. predicted role: transport
AFJ52680.1 (363 aa, + strand): carboxylesterase. predicted role: biosynthetic, additional; domains Abhydrolase_6, PF00561
AFJ52714.1 (491 aa, - strand): efflux protein. predicted role: transport
AFJ52713.1 (327 aa, - strand): transporter. predicted role: transport; domain order PKS_Docking_Cterm
AFJ52681.1 (150 aa, + strand): Cylase
AFJ52682.1 (194 aa, - strand): 3,5-epimerase. predicted role: biosynthetic, additional; domains dTDP_sugar_isom
AFJ52683.1 (336 aa, + strand): glycosyl transferase associated protein. predicted role: biosynthetic, additional; domains p450
AFJ52684.1 (432 aa, + strand): glycosyl transferase. predicted role: biosynthetic, additional; domains MGT
AFJ52685.1 (498 aa, + strand): 2,3-hexose dehydratase
AFJ52686.1 (341 aa, + strand): pyruvate dehydrogenase alpha-subunit
AFJ52687.1 (344 aa, + strand): pyruvate dehydrogenase beta-subunit. predicted role: biosynthetic, additional
AFJ52712.1 (929 aa, + strand): SNF2/RAD54 family helicase
AFJ52711.1 (433 aa, + strand): hypothetical protein
AFJ52710.1 (144 aa, + strand): hypothetical protein
AFJ52688.1 (401 aa, - strand): regulator
AFJ52709.1 (156 aa, - strand): hypothetical protein
AFJ52708.1 (143 aa, - strand): hypothetical protein
AFJ52689.1 (75 aa, + strand): regulator. predicted role: regulatory
AFJ52690.1 (172 aa, - strand): dehydorgenase
AFJ52691.1 (327 aa, - strand): sugar 3-ketoreductase. predicted role: biosynthetic, additional
AFJ52692.1 (347 aa, - strand): enoyl reductase. predicted role: biosynthetic, additional; domain order PKS_ER
AFJ52693.1 (151 aa, - strand): hydroxylase. predicted role: biosynthetic, additional; domains PF07366
AFJ52694.1 (278 aa, + strand): Hydroxylase. predicted role: other
AFJ52695.1 (277 aa, + strand): Regulator. predicted role: regulatory
AFJ52707.1 (192 aa, - strand): Resistance protein
AFJ52696.1 (361 aa, - strand): Dioxygenase. predicted role: biosynthetic, additional
AFJ52697.1 (499 aa, - strand): FAD-dependent/BBE domain-containing oxidoreductase. predicted role: biosynthetic, additional
AFJ52698.1 (286 aa, + strand): methyltransferase. predicted role: biosynthetic, additional; domains PCMT
AFJ52699.1 (229 aa, + strand): aminotransferase
AFJ52700.1 (507 aa, + strand): carboxylyase
AFJ52701.1 (281 aa, + strand): deformylase
AFJ52702.1 (320 aa, - strand): regulator
AFJ52706.1 (286 aa, - strand): regulator
AFJ52703.1 (186 aa, - strand): reductase
AFJ52704.1 (352 aa, - strand): AHBA kinase. predicted role: other
AFJ52705.1 (117 aa, - strand): membrane protein

References: PMID 23790490